A compound

[Properties]
Formula: C35H32MgN4O5
Exact mass: 612.2223
Mol weight: 612.96

[Reactions]
Chlorophyllide + NADP+ <=> this compound + NADPH + H+ (R03845, EC 1.3.1.33)
Divinylprotochlorophyllide + 2 H+ <=> this compound (R06271)
Chlorophyllide + Oxidized ferredoxin + 2 ADP + 2 Orthophosphate <=> this compound + Reduced ferredoxin + 2 ATP + 2 H2O (R06282, EC 1.3.7.7)
Divinylprotochlorophyllide + NADPH + H+ <=> this compound + NADP+ (R06896, EC 1.3.1.75)
this compound + 2 Oxidized ferredoxin <=> Divinylprotochlorophyllide + 2 Reduced ferredoxin + 2 H+ (R11519, EC 1.3.7.13)

[Pathways]
Porphyrin metabolism (map00860)
Metabolic pathways (map01100)
Biosynthesis of secondary metabolites (map01110)

Name of this compound: Protochlorophyllide
KEGG compound C02880
Also called: Protochlorophyllide a

[Cross-references]
CAS: 20369-67-9 708964-46-9
PubChem: 5811
ChEBI: 16673
